MNXR186379: reaction in the MetaNetX namespace

Reaction: hexadecanoyl-CoA + BCCP-monomers = N(6)-hexadecanoyl-L-lysine residue + 2 H(+) + CoA
Mass and charge balanced.
Compounds:
- hexadecanoyl-CoA (MNXM1106160; chebi:57379), C37H62N7O17P3S, charge -4, SMILES CCCCCCCCCCCCCCCC(=O)SCCNC(=O)CCNC(=O)[C@H](O)C(C)(C)COP(=O)([O-])OP(=O)([O-])OC[C@H]1O[C@@H](N2C=NC3=C2N=CN=C3N)[C@H](O)[C@@H]1OP(=O)([O-])[O-]
- BCCP-monomers (MNXM16230; seedM:cpd22422), C6H14N2O*2, charge 2, SMILES [*][NH2+][C@@H](CCCC[NH3+])C([*])=O
- N(6)-hexadecanoyl-L-lysine residue (MNXM19727; chebi:138936), C22H42N2O2*2, charge 0, SMILES [*]N[C@@H](CCCCNC(=O)CCCCCCCCCCCCCCC)C([*])=O
- H(+) (MNXM1; mnx:PROTON), H, charge 1, SMILES [H+]
- CoA (MNXM727276; chebi:57287), C21H32N7O16P3S, charge -4, SMILES CC(C)(COP(=O)([O-])OP(=O)([O-])OC[C@H]1O[C@@H](N2C=NC3=C2N=CN=C3N)[C@H](O)[C@@H]1OP(=O)([O-])[O-])[C@@H](O)C(=O)NCCC(=O)NCCS

The same reaction in each source database:
- ModelSEED rxn45585: Palmitoyl-CoA + BCCP-monomers = CoA + H+ + N-palmitoylglycoproteins
